MNXR154610: Efflux of AM1A-cyclosporine into bile

Reaction: H(+) [side 1] + ADP [side 1] + cyclosporin A metabolite M1A [side 2] + phosphate [side 1] = ATP [side 1] + cyclosporin A metabolite M1A [side 1] + H2O [side 1]
Mass and charge balanced. Transport between compartments.
Compounds:
- H(+) (MNXM1; mnx:PROTON), H, charge 1, SMILES [H+]
- ADP (MNXM40333; chebi:456216), C10H12N5O10P2, charge -3, SMILES NC1=NC=NC2=C1N=CN2[C@@H]1O[C@H](COP(=O)([O-])OP(=O)([O-])[O-])[C@@H](O)[C@H]1O
- cyclosporin A metabolite M1A (MNXM744607; chebi:140178), C62H109N11O14, charge 0, SMILES CC[C@@H]1NC(=O)[C@H]([C@H](O)[C@H](C)C/C=C/C(=O)O)N(C)C(=O)[C@H](C(C)C)N(C)C(=O)[C@H](CC(C)C)N(C)C(=O)[C@H](CC(C)C)N(C)C(=O)[C@@H](C)NC(=O)[C@H](C)NC(=O)[C@H](CC(C)C)N(C)C(=O)[C@H](C(C)C)NC(=O)[C@H](CC(C)C)N(C)C(=O)CN(C)C1=O
- phosphate (MNXM9; chebi:43474), HO4P, charge -2, SMILES [H]OP(=O)([O-])[O-]
- ATP (MNXM3; chebi:30616), C10H12N5O13P3, charge -4, SMILES NC1=NC=NC2=C1N=CN2[C@@H]1O[C@H](COP(=O)([O-])OP(=O)([O-])OP(=O)([O-])[O-])[C@@H](O)[C@H]1O
- H2O (WATER; mnx:WATER), H2O, charge 0, SMILES [H]O[H]

The same reaction in each source database:
- BiGG AM1ACSteb (Efflux of AM1A-cyclosporine into bile): ADP C10H12N5O10P2 [cytosol] + H+ [cytosol] + Phosphate [cytosol] + AM1A (cyclosporine) [extracellular] = ATP C10H12N5O13P3 [cytosol] + H2O H2O [cytosol] + AM1A (cyclosporine) [cytosol]
- VMH AM1ACSteb: Water [cytosol] + ATP [cytosol] + AM1A (cyclosporine) [cytosol] => h [cytosol] + ADP [cytosol] + hydrogenphosphate [cytosol] + AM1A (cyclosporine) [extracellular]
